Mesylates
Mus musculus, Comparative Toxicogenomics Database, MeSH D008698

Effects on cell and tissue processes:
- [Diquat affects hydrocarbon metabolic process] which results in decreased abundance of Mesylates, in Kidney (PMID 36851058)
